# ATP + L-Threonine <=> Diphosphate + (L-Threonyl)adenylate
KEGG reaction R12772

Equation
ATP + L-Threonine <=> Diphosphate + (L-Threonyl)adenylate

Compounds
* ATP (C00002, C10H16N5O13P3)
* Diphosphate (C00013, H4P2O7)
* L-Threonine (C00188, C4H9NO3)
* (L-Threonyl)adenylate (C22386, C14H21N6O9P)

Enzymes
* L-threonine---[L-threonyl-carrier protein] ligase (EC 6.2.1.70)

Comment
* the first step of two-step reaction (see R12774, R12772+R12773)

Cross-references
* RHEA: 33406
